HERC6: innate immunity interactions
Curated in InnateDB. Organism: Homo sapiens.

HERC6 interacts with HERC3 (physical association). anti tag coimmunoprecipitation, embryonic kidney cell line, PMID 18535780; affinity chromatography technology, PMID 18535780
HERC6 interacts with POLR2F (transcriptional regulation; HERC6 dna). chromatin immunoprecipitation assay, lymphocyte, Burkitt lymphoma cell line, PMID 23994473